MEPCE: pathway-derived functional interactions
Reactome functional interaction network. Organism: Homo sapiens.

- MEPCE is acted on by [expression control] E2F6, ZBTB7A.